A drug

## Properties
Formula: C18H20FN3O4
Exact mass: 361.1438
Mol weight: 361.37

## Efficacy
Antibacterial, Nucleic acid biosynthesis inhibitor

## Targets
DNA gyrase
topoisomerase IV

## Metabolism
Transporter: SLCO1A2

## Class
Antibacterial
DG01550  Quinolone
DG01549  Fluoroquinolone
DG01966  Antitubercular
Transporter substrate
DG02857  SLCO1A2 substrate

Name of this drug: Levofloxacin (INN)
KEGG drug D08120
Also called: Cravit (TN); Levaquin (TN)

## Classification
Anatomical Therapeutic Chemical (ATC) classification > J ANTIINFECTIVES FOR SYSTEMIC USE > J01 ANTIBACTERIALS FOR SYSTEMIC USE > J01M QUINOLONE ANTIBACTERIALS > J01MA Fluoroquinolones > J01MA12 Levofloxacin
Anatomical Therapeutic Chemical (ATC) classification > S SENSORY ORGANS > S01 OPHTHALMOLOGICALS > S01A ANTIINFECTIVES > S01AE Fluoroquinolones > S01AE05 Levofloxacin
Drug groups > Antibacterial > DG01550  Quinolone > DG01549  Fluoroquinolone > DG00624  Levofloxacin
Drug groups > Antibacterial > DG01966  Antitubercular > DG00624  Levofloxacin
Drug groups > Transporter substrate > DG02857  SLCO1A2 substrate > DG00624  Levofloxacin
Antimicrobials > Antibacterials > Nucleic acid synthesis inhibitor > Fluoroquinolone
Drug metabolizing enzymes and transporters [br08309.html] > Drug transporters

## Comment
Same as: C07660
ATC code: J01MA12 S01AE05
Chemical structure group: DG00624
Product (DG00624): D00588<JP/US>

## Cross-references
CAS: 100986-85-4
PubChem: 96024810
ChEBI: 63598
PDB-CCD: LFX[PDBj]
LigandBox: D08120
J-GLOBAL: J142.436J
